Organism: Staphylococcus aureus (strain NCTC 8325 / PS 47)

Member: GTP 3',8-cyclase, gene moaA (SAOUHSC_02536), UniProt P69848, EC 4.1.99.22
  GTP + AH2 + S-adenosyl-L-methionine = (8S)-3',8-cyclo-7,8-dihydroguanosine 5'-triphosphate + 5'-deoxyadenosine + L-methionine + A + H(+) [RHEA:49576] PMID:23627491, PMID:25697423
  Cofactors: [4Fe-4S] cluster
  Evidence for the pathway: by sequence model
Member: Cyclic pyranopterin monophosphate synthase, gene moaC (SAOUHSC_02543), UniProt Q2FVX9, EC 4.6.1.17
  (8S)-3',8-cyclo-7,8-dihydroguanosine 5'-triphosphate = cyclic pyranopterin phosphate + diphosphate [RHEA:49580] PMID:23627491
  Evidence for the pathway: by sequence model

Pathway: molybdopterin biosynthesis (cofactor biosynthesis) in Staphylococcus aureus (strain NCTC 8325 / PS 47).
